An enzyme

## Reaction
  cannabigerolate + O2 = cannabidiolate + H2O2

## Reactions in KEGG
  Cannabigerolate + Oxygen <=> Cannabidiolic acid + Hydrogen peroxide (R10160)

## Substrates
  cannabigerolate; O2

## Products
  cannabidiolate; H2O2

## Pathways
  Biosynthesis of various plant secondary metabolites (map00999)
  Metabolic pathways (map01100)
  Biosynthesis of secondary metabolites (map01110)

This enzyme is cannabidiolic acid synthase.
EC 1.21.3.8
Class: Oxidoreductases > Catalysing the reaction X-H + Y-H = X-Y > With oxygen as acceptor
Systematic name: cannabigerolate:oxygen oxidoreductase (cyclizing, cannabidiolate-forming)
Also called: CBDA synthase

## Comment
  Binds FAD covalently. Part of the cannabinoids biosynthetic pathway of the plant Cannabis sativa. The enzyme can also convert cannabinerolate to cannabidiolate with lower efficiency.

## Orthologs
  cannabidiolic acid synthase (CBDAS, K20502)

## History
  EC 1.21.3.8 created 2012

## References
  Taura F et al. Purification and characterization of cannabidiolic-acid synthase from Cannabis sativa L.. Biochemical analysis of a novel enzyme that catalyzes the oxidocyclization of cannabigerolic acid to cannabidiolic acid. J Biol Chem 271:17411-6 (1996) PMID:8663284
  Taura F et al. Cannabidiolic-acid synthase, the chemotype-determining enzyme in the fiber-type Cannabis sativa. FEBS Lett 581:2929-34 (2007) PMID:17544411
